PAK2 (Homo sapiens): relations recorded in PhosphoSitePlus

PAK2 changes the state of CTNNB1 [PMID 15662029, 16476742, 17060906, 17287208, 18220336, 18578522 and 67 more]; RAF1 [PMID 9234708, 9823899, 9933647, 10712905, 10801448, 10998357 and 76 more].
PAK2 controls phosphorylation of ABL1 [PMID 18161990, 23186163, 27251275]; ARHGAP15 [PMID 19690332, 22115753, 23186163, 23312004, 23749302, 23760270 and 4 more]; CALD1 [PMID 16800003, 20128924]; CASP7 [PMID 21555521, 23312004, 27889207]; CTNNB1 [PMID 16476742, 17287208, 18220336, 18578522, 19276368, 19413330 and 64 more]; EIF4G1 [PMID 16281055, 24719451]; H4C1 [PMID 16674116, 16807684, 17494752, 18212344, 18669648, 19690332 and 35 more]; H4C11 [PMID 16674116, 16807684, 17494752, 18212344, 18669648, 19690332 and 35 more]; H4C12 [PMID 16674116, 16807684, 17494752, 18212344, 18669648, 19690332 and 35 more]; H4C13 [PMID 16674116, 16807684, 17494752, 18212344, 18669648, 19690332 and 35 more]; H4C14 [PMID 16674116, 16807684, 17494752, 18212344, 18669648, 19690332 and 35 more]; H4C15 [PMID 16674116, 16807684, 17494752, 18212344, 18669648, 19690332 and 35 more]; H4C16 [PMID 16674116, 16807684, 17494752, 18212344, 18669648, 19690332 and 35 more]; H4C2 [PMID 16674116, 16807684, 17494752, 18212344, 18669648, 19690332 and 35 more]; H4C3 [PMID 16674116, 16807684, 17494752, 18212344, 18669648, 19690332 and 35 more]; H4C4 [PMID 16674116, 16807684, 17494752, 18212344, 18669648, 19690332 and 35 more]; H4C5 [PMID 16674116, 16807684, 17494752, 18212344, 18669648, 19690332 and 35 more]; H4C6 [PMID 16674116, 16807684, 17494752, 18212344, 18669648, 19690332 and 35 more]; H4C8 [PMID 16674116, 16807684, 17494752, 18212344, 18669648, 19690332 and 35 more]; H4C9 [PMID 16674116, 16807684, 17494752, 18212344, 18669648, 19690332 and 35 more]; HACE1 [PMID 21659604, 21983960, 22424773, 22496350, 23312004, 23749302 and 3 more]; JUN [PMID 7744008, 9662434, 12853483, 17920329, 19935718, 21177766 and 3 more]; MAPK6 [PMID 8621539, 8662649, 17161475, 18248330, 18669648, 18720373 and 27 more]; MICAL1 [PMID 20736484, 21712546, 23882029, 36198272]; MYC [PMID 14749374, 19574224, 22020439, 25326649, 25944903, 26678338].
PAK2 controls phosphorylation of NF2 [PMID 11703924, 11719502, 11782491, 14724586, 14981079, 15378014 and 49 more]; PREX2 [PMID 26438819]; PXN [PMID 16717130, 18664639, 18676874, 18986306, 19362540, 20406887 and 13 more]; RAF1 [PMID 9234708, 9823899, 9933647, 10712905, 10801448, 10998357 and 73 more]; SLC25A5 [PMID 32194820]; SMAD2 [PMID 8980228, 9136927, 9346908, 9346966, 11043574, 11879191 and 36 more]; SORT1 [PMID 21983960, 23749302, 25805502, 25850435, 27251275, 31767632].
PAK2 has its phosphorylation controlled by CDK12 [PMID 18452278, 18669648, 19362540, 20071362, 20562096, 20686112 and 18 more]; PRKAA2 [PMID 19876919, 20736484, 22137581, 22322096, 23186163, 23312004 and 6 more]; SRC [PMID 16964243, 17494752, 18212344, 18669648, 19276368, 19351860 and 54 more].
PAK2 has its state changed by SRC [PMID 12676796, 15800193, 16964243, 17494752, 18212344, 18319301 and 58 more].